Pathway figure: Protein and metabolite level in the pentose phosphate and amino acid pathways
Paper: Proteomic and metabolomic analysis of the carotenogenic yeast Xanthophyllomyces dendrorhous using different carbon sources. Pilar Martinez-Moya, et al. BMC Genomics. 2015;16(1):289. PMC4404605, Figure 4
Possible Homo sapiens genes, matched automatically to the figure's text: FOXD3

Caption: Protein and metabolite level in the pentose phosphate and amino acid pathways. A: Pentose phosphate and B: amino acid pathways. According to the carbon source, the mean value and SD of abundance for each protein and the response ratio for each metabolite were normalized to a value of 100. Each column graphic represents the growth phases studied (from left to the right: lag, early exponential, late exponential and stationary). In the column charts a color code was included to differentiate proteins and metabolites found when X. dendrorhous was cultured with the different carbon sources: proteins in glucose (orange), proteins in succinate (cyan), metabolites in glucose (red) and metabolites in succinate (green). The pathways were adapted from the KEGG database. In the metabolic pathways, names are written in a color letters: metabolites (black), PP pathway proteins (coffee) and amino acids (pink). Statistical significant differences between samples from different carbon sources at the same growth phase are represented as stars (t-test p < 0.02) and triangles (Benjamini-Hochberg correction p < 0.05). Abbreviations: PRPP: 5-phosphoribosil diphosphate, P: phosphate, TCA: tricarboxylic acid cycle.
